# Azelnidipine (JP19/INN)
KEGG drug D01145
Also called: Calblock (TN)

Properties
- Formula: C33H34N4O6
- Exact mass: 582.2478
- Mol weight: 582.64

Efficacy
- Antihypertensive, Calcium channel blocker

Targets
- CACNA1-L

Pathways of the targets
- Calcium signaling pathway (hsa04020)
- Cardiac muscle contraction (hsa04260)
- Adrenergic signaling in cardiomyocytes (hsa04261)
- Vascular smooth muscle contraction (hsa04270)

Metabolism
- Enzyme: CYP3A4

Class
- Cardiovascular agent
- DG01575  Calcium channel blocker
- DG01496  Calcium channel L type blocker
- DG03231  Antihypertensive
- DG01928  Dihydropyridine calcium channel blocker
- Metabolizing enzyme substrate
- DG01633  CYP3A/CYP3A4 substrate
- DG02913  CYP3A4 substrate

Classification
- Therapeutic category of drugs in Japan > 2  Agents affecting individual organs > 21  Cardiovascular agents > 214  Antihypertensives > 2149  Others
- Drug groups > Cardiovascular agent > DG01575  Calcium channel blocker > DG01496  Calcium channel L type blocker
- Drug groups > Cardiovascular agent > DG03231  Antihypertensive > DG01928  Dihydropyridine calcium channel blocker
- Drug groups > Metabolizing enzyme substrate > DG01633  CYP3A/CYP3A4 substrate > DG02913  CYP3A4 substrate
- Drug classes > Cardiovascular agent > DG01928  Dihydropyridine calcium channel blocker
- Drug classes > Cardiovascular agent > DG03231  Antihypertensive
- Target-based classification of drugs > Ion channels > Voltage-gated ion channels > Calcium channels > CACNA1-L
- Drugs listed in the Japanese Pharmacopoeia > Chemicals
- New drug approvals in Japan [br08318.html] > Drugs with new active ingredients
- New drug approvals in the USA, Europe and Japan [br08328.html] > Approval dates by FDA, EMA and PMDA
- Drug metabolizing enzymes and transporters [br08309.html] > Drug metabolizing enzymes

Comment
- Dihydropyridine derivative
- Therapeutic category: 2149
- Product: D01145<JP>
- Product (mixture): D09594<JP>

Cross-references
- CAS: 123524-52-7
- PubChem: 7848208
- ChEBI: 31247
- LigandBox: D01145
- J-GLOBAL: J429.875F
